A compound

Properties
  Formula: C31H45N6O16P
  Exact mass: 788.2630
  Mol weight: 788.69

Reactions
  5,10-Methenyltetrahydromethanopterin + Hydrogen <=> this compound + H+ (R04455, EC 1.12.98.2)
  this compound + Coenzyme F420 + H+ <=> 5,10-Methenyltetrahydromethanopterin + Reduced coenzyme F420 (R04456, EC 1.5.98.1)
  this compound + Reduced coenzyme F420 <=> 5-Methyl-5,6,7,8-tetrahydromethanopterin + Coenzyme F420 (R04464, EC 1.5.98.2)
  5,6,7,8-Tetrahydromethanopterin + Formaldehyde <=> this compound + H2O (R08058, EC 4.2.1.147)
  this compound + NADP+ <=> 5,10-Methenyltetrahydromethanopterin + NADPH (R08059, EC 1.5.1.-)
  L-Serine + 5,6,7,8-Tetrahydromethanopterin <=> this compound + Glycine + H2O (R09099, EC 2.1.2.1)

Pathways
  Methane metabolism (map00680)
  Metabolic pathways (map01100)
  Microbial metabolism in diverse environments (map01120)
  Carbon metabolism (map01200)

Modules
  Methanogenesis, CO2 => methane (M00567)

The compound described above: 5,10-Methylenetetrahydromethanopterin
KEGG compound C04377
Also called: N5,N10-Methylenetetrahydromethanopterin

Cross-references
  PubChem: 7018
  ChEBI: 16568
  PDB-CCD: H4M[PDBj]
